Metabolic pathway of indomethacin []
Linking Aromatic Hydroxy Metabolic Functionalization of Drug Molecules to Structure and Pharmacologic Activity. Babiker M. El-Haj, et al. Molecules. 2018 Sep;23(9):2119. PMC6225321, F15

Automatic matches of the figure's words to Homo sapiens gene names (unchecked): CYP2C9, UGT2B7
